A pathway in Gallus gallus.

How the pathway is wired (the order is not curated; it follows the arrows of the diagram):
1. Long Chain Fatty Acid leads to Long chain Acyl-CoA (with (ACSL4, ACSL1, ACSL2, ACSL3))
2. Long chain Acyl-CoA leads to Long chain acyl-carnitine (with CPT1A)
3. Long chain acyl-carnitine leads to Long chain acyl-carnitine (with SLC25A20; dashed line)
4. Long chain acyl-carnitine leads to Long chain Acyl-CoA (with CPT2)
5. Long chain Acyl-CoA leads to 2,4 Dienoyl-CoA (with (ACADS, ACADL, ACADM, ACADVL))
6. Long chain Acyl-CoA leads to trans-D2-Enoyl-CoA (with (ACADS, ACADL, ACADM, ACADVL))
7. 2,4 Dienoyl-CoA leads to cis-D3-Enoyl-CoA (with PECR)
8. cis-D3-Enoyl-CoA leads to trans-D2-Enoyl-CoA (with DCI (ECI1))
9. trans-D2-Enoyl-CoA leads to 3-L-Hydroxyacyl-CoA (with EHHADH)
10. 3-L-Hydroxyacyl-CoA leads to 3-Ketoacyl-CoA (with (HADHA, HADH))
11. 3-Ketoacyl-CoA leads to Acyl-CoA (n-2) + Acetyl-CoA (with SCP2)
12. Acyl-CoA (n-2) leads to Long chain Acyl-CoA

Members (14): ACSL4, SCP2, CPT2, EHHADH, ACSL1, ECI1, ACADS, HADHA, CPT1A, ACSL3, ACADL, HADH, SLC25A20, PECR

Compounds: Long chain Acyl-CoA, 3-Ketoacyl-CoA, cis-D3-Enoyl-CoA, Long chain acyl-carnitine, Acetyl-CoA, 3-L-Hydroxyacyl-CoA, Long Chain Fatty Acid, trans-D2-Enoyl-CoA (CHEBI:10723), Acyl-CoA (n-2), 2,4 Dienoyl-CoA

This is the pathway: Mitochondrial long chain fatty acid beta-oxidation
Gallus gallus pathway, WikiPathways WP763
This pathway was inferred from Homo sapiens pathway WP368(r21451)] with a 73% conversion rate.
Classified as: fatty acid beta degradation pathway

Mitochondrial beta-oxidation of dietary long chain fatty acids.

Diagram labels: cytosol; mitochondrial matrix; Acyl-CoA dehydrogenases:; unsaturated; saturated
Notes on components:
- HADHA: similiar to: ECHA RAT